EC 2.7.9.4: alpha-glucan, water dikinase (BRENDA) (part 3 of 4)

Protein in Hordeum vulgare: GWD1 (C3W8P1) (cv. Golden Promise) [Shaik 2016]; studied in [Adegbaju 2020]
Natural substrates and products in Hordeum vulgare: ATP + alpha-glucan + H2O -> AMP + phospho-alpha-glucan + phosphate (phosphorylation at C6) [Shaik 2016]
Substrates and products in Hordeum vulgare: ATP + starch + H2O -> AMP + phosphorylated starch + phosphate [Adegbaju 2020]
Cofactors in Hordeum vulgare: ATP [Shaik 2016]
Metals and ions in Hordeum vulgare: Mg2+ (required) [Shaik 2016]
Function in Hordeum vulgare: physiological function (starch granule re-structuring by starch branching enzyme and glucan water dikinase modulation affects caryopsis physiology and metabolism. Starch composition varied over grain development and starch granules exhibit clear morphological differences over grain development) [Shaik 2016]; evolution (significant diversity in the evolution of alpha-glucan, water dikinase enzymes across plant species may be evolutionarily advantageous according to the varying needs for phosphorylated stored starch between plants and environments. Computational approaches to compare the enzyme sequences of 48 plant species provide an insight into the evolutionary variation in catalytic activity of alpha-glucan, water dikinase among plants. Deleterious mutations are identified for some plants at various positions of the five aromatic amino acids, which are highly conserved in tandems of CBM45 and vital for binding of the enzymes to starch. These mutations may be responsible for altered carbohydrate binding activity of alpha-glucan, water dikinase in plants, thereby affecting phosphorylation of transit and stored starch) [Adegbaju 2020]; metabolism (the enzyme catalyzes starch phosphorylation, an integral step in transitory starch degradation) [Adegbaju 2020]
Localisation in Hordeum vulgare: starch granule [Shaik 2016]
Source tissue in Hordeum vulgare: caryopsis [Shaik 2016]; seed [Shaik 2016]
Molecular weight in Hordeum vulgare: 157590 Da (calculated from sequence) [Adegbaju 2020]
Cloning in Hordeum vulgare: overexpression of the enzyme in Hordeum vulgare using the hordein-D promoter, the promoter activates storage protein accumulation, mostly at a later grain developmental stage than 10 DAP [Shaik 2016]
Names used in Hordeum vulgare: glucan water dikinase [Shaik 2016]; GWD [Shaik 2016, Adegbaju 2020]; GWD1 [Shaik 2016]; SEX1 [Shaik 2016]; alpha-glucan water dikinase [Adegbaju 2020]

Protein in Manihot esculenta: D7RA57, D7RA56 (AtGWD1, AtGWD2 and AtGWD3 ORFs, nucleotide-binding domain; genotype TMS 4(2)1425) [Opabode 2013]; GWD2 (V9K6M5) [Adegbaju 2020]
Substrates and products in Manihot esculenta: ATP + starch + H2O -> AMP + phosphorylated starch + phosphate [Adegbaju 2020]
Function in Manihot esculenta: evolution (phylogenetic analysis of the cassava GWD sequences with other plant GWDs reveal that the cassava GWD belongs to the same group as that of Ricinus communis, Solanum tuberosum, Solanum lycopersicum, and Nicotiana sanderae) [Opabode 2013]; physiological function (enzyme GWD mediates starch breakdown through glucan phosphorylation) [Opabode 2013]; evolution (significant diversity in the evolution of alpha-glucan, water dikinase enzymes across plant species may be evolutionarily advantageous according to the varying needs for phosphorylated stored starch between plants and environments. Computational approaches to compare the enzyme sequences of 48 plant species provide an insight into the evolutionary variation in catalytic activity of alpha-glucan, water dikinase among plants. Deleterious mutations are identified for some plants at various positions of the five aromatic amino acids, which are highly conserved in tandems of CBM45 and vital for binding of the enzymes to starch. These mutations may be responsible for altered carbohydrate binding activity of alpha-glucan, water dikinase in plants, thereby affecting phosphorylation of transit and stored starch) [Adegbaju 2020]; metabolism (the enzyme catalyzes starch phosphorylation, an integral step in transitory starch degradation) [Adegbaju 2020]
Source tissue in Manihot esculenta: leaf [Opabode 2013]
Subunits in Manihot esculenta: x * 180300, about, sequence calculation [Opabode 2013]; the GWD protein consists of a dikinase domain and a large (approximately 120 kDa) N-terminal domain [Opabode 2013]
Molecular weight in Manihot esculenta: 180300 Da [Opabode 2013]; 138500 Da (calculated from sequence) [Adegbaju 2020]
Cloning in Manihot esculenta: genotype TMS 4(2)1425, DNA and amino acid sequence determination and analysis of the enzyme and the nucleotide-binding domain of the enzyme, sequence comparisons and phylogenetic tree [Opabode 2013]
Names used in Manihot esculenta: GWD [Opabode 2013]; R1 [Opabode 2013]; alpha-glucan water dikinase [Adegbaju 2020]; GWD2 [Adegbaju 2020]

Protein in Nicotiana tabacum: studied in [Sherameti 2005]; A0A1S3YFK2 [Adegbaju 2020]
Natural substrates and products in Nicotiana tabacum: amylopectin + ATP + H2O -> AMP + phospho-amylopectin + phosphate (the endophytic fungus Piriformospora indica stimulates the expression of glucan-water dikinase in Nicotiana tabacum roots through a homeodomain transcription factor that binds to a conserved motif in the promoter) [Sherameti 2005]
Substrates and products in Nicotiana tabacum: ATP + starch + H2O -> AMP + phosphorylated starch + phosphate [Adegbaju 2020]
Function in Nicotiana tabacum: evolution (significant diversity in the evolution of alpha-glucan, water dikinase enzymes across plant species may be evolutionarily advantageous according to the varying needs for phosphorylated stored starch between plants and environments. Computational approaches to compare the enzyme sequences of 48 plant species provide an insight into the evolutionary variation in catalytic activity of alpha-glucan, water dikinase among plants. Deleterious mutations are identified for some plants at various positions of the five aromatic amino acids, which are highly conserved in tandems of CBM45 and vital for binding of the enzymes to starch. These mutations may be responsible for altered carbohydrate binding activity of alpha-glucan, water dikinase in plants, thereby affecting phosphorylation of transit and stored starch) [Adegbaju 2020]; metabolism (the enzyme catalyzes starch phosphorylation, an integral step in transitory starch degradation) [Adegbaju 2020]
Source tissue in Nicotiana tabacum: root [Sherameti 2005]
Molecular weight in Nicotiana tabacum: 163426 Da (calculated from sequence) [Adegbaju 2020]
Names used in Nicotiana tabacum: alpha-glucan water dikinase [Adegbaju 2020]; GWD1 [Adegbaju 2020]

Protein in Pisum sativum: studied in [Ritte 2000b]
Natural substrates and products in Pisum sativum: enzyme involved in phosphorylation and/or degradation of starch [Ritte 2000b]; starch degradation is accompanied by modifications at the granule surface affecting the binding of R1 [Ritte 2000b]
Substrates and products in Pisum sativum: starch degradation [Ritte 2000b]; enzyme binds reversibly to starch granules, depending upon the metabolic state of the leaf cells, properties of the starch granule surface change and these alterations are involved in the reversible binding of R1 [Ritte 2000b]
Source tissue in Pisum sativum: leaf (enzyme is isolated from illuminated or darkened leaves, in a granule-bound and a soluble state, but in darkened leaves at least 80% of total R1 was recovered in the soluble state) [Ritte 2000b]
Molecular weight in Pisum sativum: 160000 Da (SDS-PAGE) [Ritte 2000b]

Protein in Amaranthus hypochondriacus: studied in [Adegbaju 2020]
Substrates and products in Amaranthus hypochondriacus: ATP + starch + H2O -> AMP + phosphorylated starch + phosphate [Adegbaju 2020]
Function in Amaranthus hypochondriacus: evolution (significant diversity in the evolution of alpha-glucan, water dikinase enzymes across plant species may be evolutionarily advantageous according to the varying needs for phosphorylated stored starch between plants and environments. Computational approaches to compare the enzyme sequences of 48 plant species provide an insight into the evolutionary variation in catalytic activity of alpha-glucan, water dikinase among plants. Deleterious mutations are identified for some plants at various positions of the five aromatic amino acids, which are highly conserved in tandems of CBM45 and vital for binding of the enzymes to starch. These mutations may be responsible for altered carbohydrate binding activity of alpha-glucan, water dikinase in plants, thereby affecting phosphorylation of transit and stored starch) [Adegbaju 2020]; metabolism (the enzyme catalyzes starch phosphorylation, an integral step in transitory starch degradation) [Adegbaju 2020]
Molecular weight in Amaranthus hypochondriacus: 156105 Da (calculated from sequence) [Adegbaju 2020]
Names used in Amaranthus hypochondriacus: alpha-glucan water dikinase [Adegbaju 2020]; GWD1 [Adegbaju 2020]

Protein in Amborella trichopoda: studied in [Adegbaju 2020]
Substrates and products in Amborella trichopoda: ATP + starch + H2O -> AMP + phosphorylated starch + phosphate [Adegbaju 2020]
Function in Amborella trichopoda: evolution (significant diversity in the evolution of alpha-glucan, water dikinase enzymes across plant species may be evolutionarily advantageous according to the varying needs for phosphorylated stored starch between plants and environments. Computational approaches to compare the enzyme sequences of 48 plant species provide an insight into the evolutionary variation in catalytic activity of alpha-glucan, water dikinase among plants. Deleterious mutations are identified for some plants at various positions of the five aromatic amino acids, which are highly conserved in tandems of CBM45 and vital for binding of the enzymes to starch. These mutations may be responsible for altered carbohydrate binding activity of alpha-glucan, water dikinase in plants, thereby affecting phosphorylation of transit and stored starch) [Adegbaju 2020]; metabolism (the enzyme catalyzes starch phosphorylation, an integral step in transitory starch degradation) [Adegbaju 2020]
Molecular weight in Amborella trichopoda: 146933 Da (calculated from sequence) [Adegbaju 2020]
Names used in Amborella trichopoda: alpha-glucan water dikinase [Adegbaju 2020]; GWD2 [Adegbaju 2020]

Protein in Ananas comosus: A0A199UE45 [Adegbaju 2020]
Substrates and products in Ananas comosus: ATP + starch + H2O -> AMP + phosphorylated starch + phosphate [Adegbaju 2020]
Function in Ananas comosus: evolution (significant diversity in the evolution of alpha-glucan, water dikinase enzymes across plant species may be evolutionarily advantageous according to the varying needs for phosphorylated stored starch between plants and environments. Computational approaches to compare the enzyme sequences of 48 plant species provide an insight into the evolutionary variation in catalytic activity of alpha-glucan, water dikinase among plants. Deleterious mutations are identified for some plants at various positions of the five aromatic amino acids, which are highly conserved in tandems of CBM45 and vital for binding of the enzymes to starch. These mutations may be responsible for altered carbohydrate binding activity of alpha-glucan, water dikinase in plants, thereby affecting phosphorylation of transit and stored starch) [Adegbaju 2020]; metabolism (the enzyme catalyzes starch phosphorylation, an integral step in transitory starch degradation) [Adegbaju 2020]
Molecular weight in Ananas comosus: 165093 Da (calculated from sequence) [Adegbaju 2020]
Names used in Ananas comosus: alpha-glucan water dikinase [Adegbaju 2020]; GWD1 [Adegbaju 2020]

Protein in Auxenochlorella protothecoides: F751_2603 (A0A087SJ57) [Adegbaju 2020]
Substrates and products in Auxenochlorella protothecoides: ATP + starch + H2O -> AMP + phosphorylated starch + phosphate [Adegbaju 2020]
Function in Auxenochlorella protothecoides: evolution (significant diversity in the evolution of alpha-glucan, water dikinase enzymes across plant species may be evolutionarily advantageous according to the varying needs for phosphorylated stored starch between plants and environments. Computational approaches to compare the enzyme sequences of 48 plant species provide an insight into the evolutionary variation in catalytic activity of alpha-glucan, water dikinase among plants. Deleterious mutations are identified for some plants at various positions of the five aromatic amino acids, which are highly conserved in tandems of CBM45 and vital for binding of the enzymes to starch. These mutations may be responsible for altered carbohydrate binding activity of alpha-glucan, water dikinase in plants, thereby affecting phosphorylation of transit and stored starch) [Adegbaju 2020]; metabolism (the enzyme catalyzes starch phosphorylation, an integral step in transitory starch degradation) [Adegbaju 2020]
Molecular weight in Auxenochlorella protothecoides: 135517 Da (calculated from sequence) [Adegbaju 2020]
Names used in Auxenochlorella protothecoides: alpha-glucan water dikinase [Adegbaju 2020]; GWD1 [Adegbaju 2020]

Protein in Brachypodium distachyon: studied in [Adegbaju 2020]
Substrates and products in Brachypodium distachyon: ATP + starch + H2O -> AMP + phosphorylated starch + phosphate [Adegbaju 2020]
Function in Brachypodium distachyon: evolution (significant diversity in the evolution of alpha-glucan, water dikinase enzymes across plant species may be evolutionarily advantageous according to the varying needs for phosphorylated stored starch between plants and environments. Computational approaches to compare the enzyme sequences of 48 plant species provide an insight into the evolutionary variation in catalytic activity of alpha-glucan, water dikinase among plants. Deleterious mutations are identified for some plants at various positions of the five aromatic amino acids, which are highly conserved in tandems of CBM45 and vital for binding of the enzymes to starch. These mutations may be responsible for altered carbohydrate binding activity of alpha-glucan, water dikinase in plants, thereby affecting phosphorylation of transit and stored starch) [Adegbaju 2020]; metabolism (the enzyme catalyzes starch phosphorylation, an integral step in transitory starch degradation) [Adegbaju 2020]
Molecular weight in Brachypodium distachyon: 162600 Da (calculated from sequence) [Adegbaju 2020]
Names used in Brachypodium distachyon: alpha-glucan water dikinase [Adegbaju 2020]; GWD [Adegbaju 2020]

Protein in Brassica rapa: studied in [Adegbaju 2020]
Substrates and products in Brassica rapa: ATP + starch + H2O -> AMP + phosphorylated starch + phosphate [Adegbaju 2020]
Function in Brassica rapa: evolution (significant diversity in the evolution of alpha-glucan, water dikinase enzymes across plant species may be evolutionarily advantageous according to the varying needs for phosphorylated stored starch between plants and environments. Computational approaches to compare the enzyme sequences of 48 plant species provide an insight into the evolutionary variation in catalytic activity of alpha-glucan, water dikinase among plants. Deleterious mutations are identified for some plants at various positions of the five aromatic amino acids, which are highly conserved in tandems of CBM45 and vital for binding of the enzymes to starch. These mutations may be responsible for altered carbohydrate binding activity of alpha-glucan, water dikinase in plants, thereby affecting phosphorylation of transit and stored starch) [Adegbaju 2020]; metabolism (the enzyme catalyzes starch phosphorylation, an integral step in transitory starch degradation) [Adegbaju 2020]
Molecular weight in Brassica rapa: 144354 Da (calculated from sequence) [Adegbaju 2020]
Names used in Brassica rapa: alpha-glucan water dikinase [Adegbaju 2020]; GWD2 [Adegbaju 2020]

Protein in Capsella rubella: studied in [Adegbaju 2020]
Substrates and products in Capsella rubella: ATP + starch + H2O -> AMP + phosphorylated starch + phosphate [Adegbaju 2020]
Function in Capsella rubella: evolution (significant diversity in the evolution of alpha-glucan, water dikinase enzymes across plant species may be evolutionarily advantageous according to the varying needs for phosphorylated stored starch between plants and environments. Computational approaches to compare the enzyme sequences of 48 plant species provide an insight into the evolutionary variation in catalytic activity of alpha-glucan, water dikinase among plants. Deleterious mutations are identified for some plants at various positions of the five aromatic amino acids, which are highly conserved in tandems of CBM45 and vital for binding of the enzymes to starch. These mutations may be responsible for altered carbohydrate binding activity of alpha-glucan, water dikinase in plants, thereby affecting phosphorylation of transit and stored starch) [Adegbaju 2020]; metabolism (the enzyme catalyzes starch phosphorylation, an integral step in transitory starch degradation) [Adegbaju 2020]
Molecular weight in Capsella rubella: 144939 Da (calculated from sequence) [Adegbaju 2020]
Names used in Capsella rubella: alpha-glucan water dikinase [Adegbaju 2020]; GWD2 [Adegbaju 2020]

Protein in Capsicum annuum: A0A2G2YEX8 [Adegbaju 2020]
Substrates and products in Capsicum annuum: ATP + starch + H2O -> AMP + phosphorylated starch + phosphate [Adegbaju 2020]
Function in Capsicum annuum: evolution (significant diversity in the evolution of alpha-glucan, water dikinase enzymes across plant species may be evolutionarily advantageous according to the varying needs for phosphorylated stored starch between plants and environments. Computational approaches to compare the enzyme sequences of 48 plant species provide an insight into the evolutionary variation in catalytic activity of alpha-glucan, water dikinase among plants. Deleterious mutations are identified for some plants at various positions of the five aromatic amino acids, which are highly conserved in tandems of CBM45 and vital for binding of the enzymes to starch. These mutations may be responsible for altered carbohydrate binding activity of alpha-glucan, water dikinase in plants, thereby affecting phosphorylation of transit and stored starch) [Adegbaju 2020]; metabolism (the enzyme catalyzes starch phosphorylation, an integral step in transitory starch degradation) [Adegbaju 2020]
Molecular weight in Capsicum annuum: 163598 Da (calculated from sequence) [Adegbaju 2020]
Names used in Capsicum annuum: alpha-glucan water dikinase [Adegbaju 2020]; GWD1 [Adegbaju 2020]

Protein in Carica papaya: studied in [Adegbaju 2020]
Substrates and products in Carica papaya: ATP + starch + H2O -> AMP + phosphorylated starch + phosphate [Adegbaju 2020]
Function in Carica papaya: evolution (significant diversity in the evolution of alpha-glucan, water dikinase enzymes across plant species may be evolutionarily advantageous according to the varying needs for phosphorylated stored starch between plants and environments. Computational approaches to compare the enzyme sequences of 48 plant species provide an insight into the evolutionary variation in catalytic activity of alpha-glucan, water dikinase among plants. Deleterious mutations are identified for some plants at various positions of the five aromatic amino acids, which are highly conserved in tandems of CBM45 and vital for binding of the enzymes to starch. These mutations may be responsible for altered carbohydrate binding activity of alpha-glucan, water dikinase in plants, thereby affecting phosphorylation of transit and stored starch) [Adegbaju 2020]; metabolism (the enzyme catalyzes starch phosphorylation, an integral step in transitory starch degradation) [Adegbaju 2020]
Molecular weight in Carica papaya: 165710 Da (calculated from sequence) [Adegbaju 2020]
Names used in Carica papaya: alpha-glucan water dikinase [Adegbaju 2020]; GWD1 [Adegbaju 2020]

Protein in Chlamydomonas reinhardtii: CHLRE_07g319300v5 (A0A2K3DIY0) [Adegbaju 2020]
Substrates and products in Chlamydomonas reinhardtii: ATP + starch + H2O -> AMP + phosphorylated starch + phosphate [Adegbaju 2020]
Function in Chlamydomonas reinhardtii: evolution (significant diversity in the evolution of alpha-glucan, water dikinase enzymes across plant species may be evolutionarily advantageous according to the varying needs for phosphorylated stored starch between plants and environments. Computational approaches to compare the enzyme sequences of 48 plant species provide an insight into the evolutionary variation in catalytic activity of alpha-glucan, water dikinase among plants. Deleterious mutations are identified for some plants at various positions of the five aromatic amino acids, which are highly conserved in tandems of CBM45 and vital for binding of the enzymes to starch. These mutations may be responsible for altered carbohydrate binding activity of alpha-glucan, water dikinase in plants, thereby affecting phosphorylation of transit and stored starch) [Adegbaju 2020]; metabolism (the enzyme catalyzes starch phosphorylation, an integral step in transitory starch degradation) [Adegbaju 2020]
Molecular weight in Chlamydomonas reinhardtii: 154283 Da (calculated from sequence) [Adegbaju 2020]
Names used in Chlamydomonas reinhardtii: alpha-glucan water dikinase [Adegbaju 2020]; GWD1 [Adegbaju 2020]

Protein in Chondrus crispus: CHC_T00008789001 (R7QKK2) [Adegbaju 2020]
Substrates and products in Chondrus crispus: ATP + starch + H2O -> AMP + phosphorylated starch + phosphate [Adegbaju 2020]
Function in Chondrus crispus: evolution (significant diversity in the evolution of alpha-glucan, water dikinase enzymes across plant species may be evolutionarily advantageous according to the varying needs for phosphorylated stored starch between plants and environments. Computational approaches to compare the enzyme sequences of 48 plant species provide an insight into the evolutionary variation in catalytic activity of alpha-glucan, water dikinase among plants. Deleterious mutations are identified for some plants at various positions of the five aromatic amino acids, which are highly conserved in tandems of CBM45 and vital for binding of the enzymes to starch. These mutations may be responsible for altered carbohydrate binding activity of alpha-glucan, water dikinase in plants, thereby affecting phosphorylation of transit and stored starch) [Adegbaju 2020]; metabolism (the enzyme catalyzes starch phosphorylation, an integral step in transitory starch degradation) [Adegbaju 2020]
Molecular weight in Chondrus crispus: 150301 Da (calculated from sequence) [Adegbaju 2020]
Names used in Chondrus crispus: alpha-glucan water dikinase [Adegbaju 2020]; GWD1 [Adegbaju 2020]

Protein in Chromochloris zofingiensis: studied in [Adegbaju 2020]
Substrates and products in Chromochloris zofingiensis: ATP + starch + H2O -> AMP + phosphorylated starch + phosphate [Adegbaju 2020]
Function in Chromochloris zofingiensis: evolution (significant diversity in the evolution of alpha-glucan, water dikinase enzymes across plant species may be evolutionarily advantageous according to the varying needs for phosphorylated stored starch between plants and environments. Computational approaches to compare the enzyme sequences of 48 plant species provide an insight into the evolutionary variation in catalytic activity of alpha-glucan, water dikinase among plants. Deleterious mutations are identified for some plants at various positions of the five aromatic amino acids, which are highly conserved in tandems of CBM45 and vital for binding of the enzymes to starch. These mutations may be responsible for altered carbohydrate binding activity of alpha-glucan, water dikinase in plants, thereby affecting phosphorylation of transit and stored starch) [Adegbaju 2020]; metabolism (the enzyme catalyzes starch phosphorylation, an integral step in transitory starch degradation) [Adegbaju 2020]
Molecular weight in Chromochloris zofingiensis: 118300 Da (calculated from sequence) [Adegbaju 2020]
Names used in Chromochloris zofingiensis: alpha-glucan water dikinase [Adegbaju 2020]; GWD1 [Adegbaju 2020]

Protein in Citrus clementina: studied in [Adegbaju 2020]
Substrates and products in Citrus clementina: ATP + starch + H2O -> AMP + phosphorylated starch + phosphate [Adegbaju 2020]
Function in Citrus clementina: evolution (significant diversity in the evolution of alpha-glucan, water dikinase enzymes across plant species may be evolutionarily advantageous according to the varying needs for phosphorylated stored starch between plants and environments. Computational approaches to compare the enzyme sequences of 48 plant species provide an insight into the evolutionary variation in catalytic activity of alpha-glucan, water dikinase among plants. Deleterious mutations are identified for some plants at various positions of the five aromatic amino acids, which are highly conserved in tandems of CBM45 and vital for binding of the enzymes to starch. These mutations may be responsible for altered carbohydrate binding activity of alpha-glucan, water dikinase in plants, thereby affecting phosphorylation of transit and stored starch) [Adegbaju 2020]; metabolism (the enzyme catalyzes starch phosphorylation, an integral step in transitory starch degradation) [Adegbaju 2020]
Molecular weight in Citrus clementina: 141040 Da (calculated from sequence) [Adegbaju 2020]
Names used in Citrus clementina: alpha-glucan water dikinase [Adegbaju 2020]; GWD2 [Adegbaju 2020]

Protein in Coffea arabica: studied in [Adegbaju 2020]
Substrates and products in Coffea arabica: ATP + starch + H2O -> AMP + phosphorylated starch + phosphate [Adegbaju 2020]
Function in Coffea arabica: evolution (significant diversity in the evolution of alpha-glucan, water dikinase enzymes across plant species may be evolutionarily advantageous according to the varying needs for phosphorylated stored starch between plants and environments. Computational approaches to compare the enzyme sequences of 48 plant species provide an insight into the evolutionary variation in catalytic activity of alpha-glucan, water dikinase among plants. Deleterious mutations are identified for some plants at various positions of the five aromatic amino acids, which are highly conserved in tandems of CBM45 and vital for binding of the enzymes to starch. These mutations may be responsible for altered carbohydrate binding activity of alpha-glucan, water dikinase in plants, thereby affecting phosphorylation of transit and stored starch) [Adegbaju 2020]; metabolism (the enzyme catalyzes starch phosphorylation, an integral step in transitory starch degradation) [Adegbaju 2020]
Molecular weight in Coffea arabica: 165508 Da (calculated from sequence) [Adegbaju 2020]
Names used in Coffea arabica: alpha-glucan water dikinase [Adegbaju 2020]; GWD1 [Adegbaju 2020]

Protein in Cucumis melo: LOC103488983 (A0A1S3BEF3) [Adegbaju 2020]
Substrates and products in Cucumis melo: ATP + starch + H2O -> AMP + phosphorylated starch + phosphate [Adegbaju 2020]
Function in Cucumis melo: evolution (significant diversity in the evolution of alpha-glucan, water dikinase enzymes across plant species may be evolutionarily advantageous according to the varying needs for phosphorylated stored starch between plants and environments. Computational approaches to compare the enzyme sequences of 48 plant species provide an insight into the evolutionary variation in catalytic activity of alpha-glucan, water dikinase among plants. Deleterious mutations are identified for some plants at various positions of the five aromatic amino acids, which are highly conserved in tandems of CBM45 and vital for binding of the enzymes to starch. These mutations may be responsible for altered carbohydrate binding activity of alpha-glucan, water dikinase in plants, thereby affecting phosphorylation of transit and stored starch) [Adegbaju 2020]; metabolism (the enzyme catalyzes starch phosphorylation, an integral step in transitory starch degradation) [Adegbaju 2020]
Molecular weight in Cucumis melo: 164902 Da (calculation from sequence) [Adegbaju 2020]
Names used in Cucumis melo: alpha-glucan water dikinase [Adegbaju 2020]; GWD [Adegbaju 2020]

Protein in Dioscorea alata: studied in [Adegbaju 2020]
Substrates and products in Dioscorea alata: ATP + starch + H2O -> AMP + phosphorylated starch + phosphate [Adegbaju 2020]
Function in Dioscorea alata: evolution (significant diversity in the evolution of alpha-glucan, water dikinase enzymes across plant species may be evolutionarily advantageous according to the varying needs for phosphorylated stored starch between plants and environments. Computational approaches to compare the enzyme sequences of 48 plant species provide an insight into the evolutionary variation in catalytic activity of alpha-glucan, water dikinase among plants. Deleterious mutations are identified for some plants at various positions of the five aromatic amino acids, which are highly conserved in tandems of CBM45 and vital for binding of the enzymes to starch. These mutations may be responsible for altered carbohydrate binding activity of alpha-glucan, water dikinase in plants, thereby affecting phosphorylation of transit and stored starch) [Adegbaju 2020]; metabolism (the enzyme catalyzes starch phosphorylation, an integral step in transitory starch degradation) [Adegbaju 2020]
Molecular weight in Dioscorea alata: 169131 Da (calculated from sequence) [Adegbaju 2020]
Names used in Dioscorea alata: alpha-glucan water dikinase [Adegbaju 2020]; GWD1 [Adegbaju 2020]

Protein in Fragaria vesca: studied in [Adegbaju 2020]
Substrates and products in Fragaria vesca: ATP + starch + H2O -> AMP + phosphorylated starch + phosphate [Adegbaju 2020]
Function in Fragaria vesca: evolution (significant diversity in the evolution of alpha-glucan, water dikinase enzymes across plant species may be evolutionarily advantageous according to the varying needs for phosphorylated stored starch between plants and environments. Computational approaches to compare the enzyme sequences of 48 plant species provide an insight into the evolutionary variation in catalytic activity of alpha-glucan, water dikinase among plants. Deleterious mutations are identified for some plants at various positions of the five aromatic amino acids, which are highly conserved in tandems of CBM45 and vital for binding of the enzymes to starch. These mutations may be responsible for altered carbohydrate binding activity of alpha-glucan, water dikinase in plants, thereby affecting phosphorylation of transit and stored starch) [Adegbaju 2020]; metabolism (the enzyme catalyzes starch phosphorylation, an integral step in transitory starch degradation) [Adegbaju 2020]
Molecular weight in Fragaria vesca: 155592 Da (calculated from sequence) [Adegbaju 2020]
Names used in Fragaria vesca: alpha-glucan water dikinase [Adegbaju 2020]; GWD [Adegbaju 2020]

References:
[Ritte 2000b] Ritte, G.; Lorberth, R.; Steup, M. Reversible binding of the starch-related R1 protein to the surface of transitory starch granules (2000), Plant J., 21, 387-391.
[Sherameti 2005] Sherameti, I.; Shahollari, B.; Venus, Y.; Altschmied, L.; Varma, A.; Oelmueller, R. The endophytic fungus Piriformospora indica stimulates the expression of nitrate reductase and the starch-degrading enzyme glucan-water dikinase in tobacco and Arabidopsis roots through a homeodomain transcription factor that binds to a conserved motif in their promoters (2005), J. Biol. Chem., 280, 26241-26247.
[Opabode 2013] Opabode, J.; Oyelakin, O.; Akinyemiju, O.; Ingelbrecht, I. Cloning and sequence analysis of the nucleotide-binding domain of an alpha-glucan, water dikinase gene from cassava (Manihot esculenta Crantz) (2013), J. Agric. Sci., 5, 56-64.
[Shaik 2016] Shaik, S.S.; Obata, T.; Hebelstrup, K.H.; Schwahn, K.; Fernie, A.R.; Mateiu, R.V.; Blennow, A. Starch granule re-structuring by starch branching enzyme and glucan water dikinase modulation affects caryopsis physiology and metabolism (2016), PLoS ONE, 11, e0149613.
[Adegbaju 2020] Adegbaju, M.S.; Morenikeji, O.B.; Borrego, E.J.; Hudson, A.O.; Thomas, B.N. Differential evolution of alpha-glucan water dikinase (GWD) in plants (2020), Plants (Basel), 9, 1101 .